MNXR195738: (S)-scoulerine 9-O-methyltransferase

Reaction: S-adenosyl-L-homocysteine + (S)-tetrahydrocolumbamine + H(+) = (S)-scoulerine + (S)-S-adenosyl-L-methionine
Mass and charge balanced.
Compounds:
- S-adenosyl-L-homocysteine (MNXM1102167; chebi:57856), C14H20N6O5S, charge 0, SMILES NC1=NC=NC2=C1N=CN2[C@@H]1O[C@H](CSCC[C@H]([NH3+])C(=O)[O-])[C@@H](O)[C@H]1O
- (S)-tetrahydrocolumbamine (MNXM1303; chebi:17772), C20H23NO4, charge 0, SMILES COC1=CC2=C(C=C1O)[C@@H]1CC3=C(CN1CC2)C(OC)=C(OC)C=C3
- H(+) (MNXM1; mnx:PROTON), H, charge 1, SMILES [H+]
- (S)-scoulerine (MNXM1302; chebi:17129), C19H21NO4, charge 0, SMILES COC1=CC2=C(C=C1O)[C@@H]1CC3=C(CN1CC2)C(O)=C(OC)C=C3
- (S)-S-adenosyl-L-methionine (MNXM1363766; chebi:142094), C15H23N6O5S, charge 1, SMILES C[S@@+](CC[C@H]([NH3+])C(=O)[O-])C[C@H]1O[C@@H](N2C=NC3=C2N=CN=C3N)[C@H](O)[C@@H]1O
EC numbers: 2.1.1.117 ((S)-scoulerine 9-O-methyltransferase)

The same reaction in each source database:
- SABIO-RK 3591: S-Adenosyl-L-methionine + (S)-Scoulerine = S-Adenosyl-L-homocysteine + 5,8,13,13a-Tetrahydrocolumbamine
